MNXR102060: Nitrate reductase (ferredoxin)

Reaction: nitrite + Ferredoxin (oxidized form 4:2) + H2O = Ferredoxin (reduced form 4:2) + nitrate
Not balanced or not checked.
Compounds:
- nitrite (MNXM107; chebi:16301), NO2, charge -1, SMILES O=N[O-]
- Ferredoxin (oxidized form 4:2) (MNXM145541; biggM:fdxo_42)
- H2O (WATER; mnx:WATER), H2O, charge 0, SMILES [H]O[H]
- Ferredoxin (reduced form 4:2) (MNXM145542; biggM:fdxr_42)
- nitrate (MNXM732398; chebi:17632), NO3, charge -1, SMILES O=[N+]([O-])[O-]

The same reaction in each source database:
- BiGG NTRARf (Nitrate reductase (ferredoxin)): H2O H2O + Nitrite + Ferredoxin (oxidized form 4:2) = 2 H+ + Nitrate + Ferredoxin (reduced form 4:2)
